A pathway in Bos taurus.

Interactions (the order is not curated; it follows the arrows of the diagram):
1. (S)-Malate <-> Fumarate (catalysed by FH)
2. (S)-Malate <-> Oxaloacetate (catalysed by MDH1)
3. Fumarate <-> Succinate (catalysed by SDHA)
4. Oxaloacetate leads to Phosphoenol- pyruvate (catalysed by PCK1)
5. Phosphoenol- pyruvate leads to [Glycolysis] (dashed line)
6. [Glycolysis] leads to Pyruvate (dashed line)
7. Pyruvate leads to 2-Hydroxy-ethyl- ThPP (catalysed by PDHA1)
8. Pyruvate leads to Oxaloacetate (catalysed by PC)
9. 2-Hydroxy-ethyl- ThPP leads to S-Acetyldihydro- lipoamide-E (catalysed by PDHA1)
10. S-Acetyldihydro- lipoamide-E <-> Acetyl-CoA (catalysed by DLAT)
11. DLST leads to Dihydro- lipoamide-E
12. Dihydro- lipoamide-E <-> Lipoamide-E (catalysed by DLD)
13. Lipoamide-E leads to OGDH (LOC132342072)
14. OGDH (LOC132342072) leads to ThPP
15. ThPP leads to OGDH (LOC132342072)
16. S-Succinyl- dihydrolipoamide-E <-> Succinoyl-CoA (catalysed by DLST)
17. S-Succinyl- dihydrolipoamide-E <-> 3-carboxy-1- hydroxypropyl-ThPP (catalysed by OGDH (LOC132342072))
18. Succinoyl-CoA <-> Succinate (catalysed by SUCLG2)
19. Citrate <-> Oxaloacetate (also taking part, side not shown in the drawing: Acetyl-CoA; catalysed by (ACLY, CS))
20. Citrate <-> Isocitrate (catalysed by ACO1)
21. Isocitrate <-> Oxalosuccinate (catalysed by IDH1)
22. Isocitrate -- 2-Oxo-glutarate (catalysed by IDH3A)
23. Oxalosuccinate <-> 2-Oxo-glutarate (catalysed by IDH1)
24. 2-Oxo-glutarate <-> 3-carboxy-1- hydroxypropyl-ThPP (catalysed by OGDH (LOC132342072))
25. DLAT leads to Dihydro- lipoamide-E
26. Lipoamide-E leads to PDHA1
27. PDHA1 leads to ThPP
28. ThPP leads to PDHA1

Genes and proteins (16): DLST, DLD, ACO1, FH, MDH1, LOC132342072, IDH1, PCK1, ACLY, CS, SUCLG2, PDHA1, IDH3A, SDHA, PC, DLAT

Metabolites: ThPP (KEGG Compound C00068), Pyruvate (KEGG Compound C00022), Isocitrate (KEGG Compound C00311), Acetyl-CoA (KEGG Compound C00024), 2-Hydroxy-ethyl- ThPP (KEGG Compound C05125), Oxalosuccinate (KEGG Compound C05379), Citrate (KEGG Compound C00158), Succinate (KEGG Compound C00042), Oxaloacetate (KEGG Compound C00036), Dihydro- lipoamide-E (CHEBI:80219), Lipoamide-E (KEGG Compound C15972), 3-carboxy-1- hydroxypropyl-ThPP, Succinoyl-CoA (KEGG Compound C00091), Phosphoenol- pyruvate (KEGG Compound C00074), (S)-Malate (KEGG Compound C00149), 2-Oxo-glutarate (KEGG Compound C00026), S-Succinyl- dihydrolipoamide-E, Fumarate (KEGG Compound C00122), S-Acetyldihydro- lipoamide-E (KEGG Compound C16255), Dihydro- lipoamide-E

Pathway name: TCA cycle and deficiency of pyruvate dehydrogenase complex (PDHc)
Organism: Bos taurus. WikiPathways WP3149.
This pathway was inferred from Homo sapiens pathway WP2453 with a 100.0% conversion rate.
Classified as: disease pathway; citric acid cycle pathway; pyruvate decarboxylase deficiency pathway

When transported into the inner mitochondrial matrix, pyruvate encounters two principal metabolizing enzymes: pyruvate carboxylase, PC (a gluconeogenic enzyme) and pyruvate dehydrogenase (PDH), the first enzyme of the PDH complex (PDHc). With a high cell-energy charge, co-enzyme A (CoA) is highly acylated, principally as acetyl-CoA, and able to obligately activate pyruvate carboxylase, directing pyruvate toward gluconeogenesis. When the energy charge is low, CoA is not acylated, therefore, pyruvate carboxylase is inactive, and pyruvate is preferentially metabolized via the PDHc and the TCA cycle to CO2 and H2O. The acetyl-CoA produced by the PDHc enters the TCA cycle and the reduced electron carriers (NADH and FADH2) that are generated during the oxidative reactions can then be used to drive ATP synthesis via oxidative phosphorylation.

Linked pathways: Glycolysis